A drug

Properties
* Component: Aluminum chloride, Cetylpyridinium chloride, Lidocaine

Efficacy
* Hemostatic

The drug described above: Aluminum chloride, cetylpyridinium chloride and Lidocaine
KEGG drug D04881
Also called: Dental TDZ (TN)

Comment
* Therapeutic category:  2790
